ephb3b (ZFIN:ZDB-GENE-100811-1)
Organism: Danio rerio
Type: Gene Ontology causal activity model

Annotated activities:
- ephb3b acts causally upstream of or within embryonic liver development [PMID 27825440]